3R-hydroxy-(11Z)-eicos-11-enoyl-CoA (cpd34079) in ModelSEED biochemistry

formula C41H68N7O18P3S, charge -4, mass 1072.006; SMILES CCCCCCCC/C=C\CCCCCCC[C@@H](O)CC(=O)SCCNC(=O)CCNC(=O)[C@H](O)C(C)(C)COP(=O)([O-])OP(=O)([O-])OC[C@H]1O[C@@H](n2cnc3c(N)ncnc32)[C@H](O)[C@@H]1OP(=O)([O-])[O-]; InChIKey PREOMQKNJXWCLZ-ZHLMIUQRSA-J

Synonyms: (3R)-hydroxy-(11Z)-eicosenoyl-CoA; (3R,11Z)-3-hydroxyeicosenoyl-CoA(4-); (3R,11Z)-3-hydroxyeicosenoyl-coenzyme A(4-); (3R,11Z)-3-hydroxyicosenoyl-coenzyme A(4-); (R)-3-OH-C20:1(n-9)-CoA(4-); (R)-3-hydroxy-(11Z)-eicosenoyl-CoA(4-); 3'-phosphonatoadenosine 5'-{3-[(3R)-3-hydroxy-4-({3-[(2-{[(3R,11Z)-3-hydroxyicos-11-enoyl]sulfanyl}ethyl)amino]-3-oxopropyl}amino)-2,2-dimethyl-4-oxobutyl] diphosphate}

MetaCyc CPD-15361; ChEBI 76387

Consumed in:
- NADP + 3R-hydroxy-(11Z)-eicos-11-enoyl-CoA <=> NADPH + H+ + 3-oxo-(11Z)-eicos-11-enoyl-CoA (rxn42366)
- 3R-hydroxy-(11Z)-eicos-11-enoyl-CoA <=> H2O + (2E,11Z)-icosa-2,11-dienoyl-CoA (rxn43625)